MNXR165710: lysophospholipase

Reaction: a 1-acyl-sn-glycero-3-phosphocholine (MNXM1108002) + H2O (WATER) = sn-glycerol 3-phosphocholine (MNXM1369256) + a fatty acid (MNXM1371144)
Not balanced or not checked.
Compounds:
- a 1-acyl-sn-glycero-3-phosphocholine (MNXM1108002; chebi:58168), C9H19NO7P*, charge 0, SMILES [*]C(=O)OC[C@@H](O)COP(=O)([O-])OCC[N+](C)(C)C
- H2O (WATER; mnx:WATER), H2O, charge 0, SMILES [H]O[H]
- sn-glycerol 3-phosphocholine (MNXM1369256; chebi:16870), C8H20NO6P, charge 0, SMILES C[N+](C)(C)CCOP(=O)([O-])OC[C@H](O)CO
- a fatty acid (MNXM1371144; chebi:28868), CO2*, charge -1, SMILES [*]C(=O)[O-]
EC numbers: 3.1.1.5 (lysophospholipase)

The same reaction in each source database:
- Rhea 15177: a 1-acyl-sn-glycero-3-phosphocholine + H2O = sn-glycerol 3-phosphocholine + a fatty acid + H(+)
